Synthesis of C@MSN-P-A8 and its molecular mechanism in osteoporosis treatment
Bone-targeted celastrol nanocarrier suppresses osteoclastogenesis in postmenopausal osteoporosis. Xiaolong Yu, et al. NPJ Sci Food. 2025;9(NA). PMC12578893, F7

A Synthesis process of Bone-Targeted Nano Sustained Release Materials C@MSN-P-A8. B Molecular mechanism schematic of C@MSN-P-A8 for preventing and treating postmenopausal osteoporosis by inhibiting osteoclast formation and bone resorption through the suppression of the NF-κB and MAPK signaling pathways

Candidate Homo sapiens genes, from OCR of the figure and alias matching: MSN, TNFSF11, TNFRSF11A, NFKB1, MAPK1, MAPK3, MAPK11, MAPK12, MAPK13, MAPK14, MAPK8, MAPK9, MAPK10, EPHB2, CRK, AIMP2, GRAP2, AHSA1, POLDIP2, FOS, RELA, SYT1, GORASP1, WNK1, ACP5, CD40LG, TRAF2, TRRAP, TDRD7, SCYL1, CTSK, CALCR
